LRRFIP1 (Homo sapiens): relations recorded in Comparative Toxicogenomics Database
Pathway Commons computed the links between genes from records about chemicals. Many just mean that two genes share a chemical or a treatment in the cited papers.

LRRFIP1 has its expression controlled by FGF2 [PMID 37664457]; NOG [PMID 27188386].
LRRFIP1 has its state changed by ADIPOQ [PMID 19081562, 27156127]; AKR1C3 [PMID 19010312, 20036328, 27156127]; BMP15 [PMID 22366471, 27156127]; BMP2 [PMID 23313114, 27156127]; CGA [PMID 19501113, 20378682, 22451503, 27156127]; CGB3 [PMID 8263139, 18191855, 19368227, 20130263, 22429990, 22461451 and 2 more]; CGB5 [PMID 8263139, 18191855, 19368227, 20130263, 22429990, 22461451 and 2 more]; CGB8 [PMID 8263139, 18191855, 19368227, 20130263, 22429990, 22461451 and 2 more]; COMT [PMID 15288375, 27156127]; CYP19A1 [PMID 9435150, 16024248, 16030167, 16054388, 16569475, 21259292 and 4 more]; CYP1A1 [PMID 27156127, 31374317]; CYP2C19 [PMID 9714305, 27156127]; ESR1 [PMID 1374684, 1381348, 2466336, 2833705, 7543144, 7624799 and 125 more]; ESRRA [PMID 20351196, 27156127]; FGF8 [PMID 27156127]; FGF9 [PMID 22798350, 27156127]; FSHB [PMID 8263139, 17028438, 18535249, 19081562, 19501113, 22067323 and 12 more]; GDF9 [PMID 22366471, 27156127]; HSD17B1 [PMID 16054388, 18855374, 27156127]; HSD17B12 [PMID 16166196, 17280614, 17641292, 27156127]; HSD17B2 [PMID 16054388, 27156127]; HSD17B4 [PMID 16054388, 27156127]; HSD17B7 [PMID 16054388, 27156127]; IGF1 [PMID 17656051, 19081562, 21239528, 21315524, 22798350, 23152920 and 2 more]; IGF2 [PMID 24055520, 27156127].
LRRFIP1 has its state changed by LHB [PMID 8263139, 19394185, 23433069, 27156127]; NAMPT [PMID 23315983, 27156127]; OGA; PRL [PMID 2943108, 12650681, 27156127]; SULT1E1 [PMID 27156127]; TGFB1 [PMID 18635743, 27156127]; TNF [PMID 16030167, 27156127].
LRRFIP1 is affected by (-)-demecolcine [PMID 23649840]; (-)-epigallocatechin 3-gallate [PMID 22079256]; 17beta-estradiol [PMID 27156127]; 2,3,7,8-tetrachlorodibenzodioxine [PMID 21632981, 21802500, 34747641]; 4,4'-sulfonyldiphenol [PMID 34186270]; Arsenic [PMID 24525453]; Arsenic Trioxide [PMID 25258189]; Bisphenol B [PMID 34186270]; CGP 52608 [PMID 28238834]; Delta(9)-tetrahydrocannabinol [PMID 18454173]; FR900359 [PMID 37730182]; Mercury [PMID 16823088]; Nicotine [PMID 16949557]; Resveratrol [PMID 18089832, 23557933]; Selenium [PMID 19244175]; Vincristine [PMID 23649840]; Vitamin E [PMID 19244175]; acrolein [PMID 32699268]; aflatoxin B1 [PMID 27153756, 30157460]; all-trans-retinoic acid [PMID 21934132]; alpha-pinene [PMID 32699268]; aristolochic acid A [PMID 33212167]; arsenite(3-) [PMID 23974009]; benzo[a]pyrene [PMID 27901495, 30157460]; benzo[a]pyrene diol epoxide I [PMID 19150397, 20018196].
LRRFIP1 is affected by benzo[e]pyrene [PMID 30157460]; bisphenol A [PMID 30903817, 31601247]; bisphenol F [PMID 31601247, 34186270]; bortezomib [PMID 20977926]; caffeine [PMID 35688186]; calcium dichloride [PMID 25824407]; copper(II) sulfate [PMID 19549813]; coumarin [PMID 35688186]; crocidolite asbestos [PMID 29279043, 29523930]; cyclosporin A [PMID 20106945]; dorsomorphin [PMID 27188386]; doxorubicin [PMID 29803840]; entinostat [PMID 26272509, 27188386]; enzyme inhibitor [PMID 23301498]; ethanol [PMID 23378141]; ethyl methanesulfonate [PMID 23649840]; formaldehyde [PMID 23649840, 27664576]; fulvestrant [PMID 31601247]; ivermectin [PMID 32959892]; lead(0) [PMID 22313790]; methapyrilene [PMID 30157460]; methyl methanesulfonate [PMID 23649840]; methylmercury chloride [PMID 28001369]; ozone [PMID 32699268, 35430440]; panobinostat [PMID 27188386].
LRRFIP1 is affected by paracetamol [PMID 17562736, 21420995, 29067470]; phenylmercury acetate [PMID 26272509, 27188386]; potassium chromate [PMID 22079256]; quercetin [PMID 35688186]; ribonucleotide; sodium arsenite [PMID 22714537, 25493608]; sunitinib [PMID 31533062]; tamoxifen [PMID 14699072]; trichostatin A [PMID 24935251]; valproic acid [PMID 23179753, 25192806, 25979313, 26272509, 27188386, 28001369]; volatile organic compound [PMID 32699268]; vorinostat [PMID 27188386].
LRRFIP1 is in a complex with ESR1; RORA.